Possible Homo sapiens genes, matched automatically to the figure's text: MCU, PLN, TNC, CAV1, CAV2, CAV3, BCR, SAMD9L, CD38

Caption: Effect of PCB126 exposure on the calcium signaling pathway. There was upregulation of several genes associated with calcium signaling in the brain of adult fish that were developmentally exposed to PCB126. These genes include voltage dependent calcium channels, glutamate and cholinergic receptors and members of downstream signaling. Genes that are differentially expressed are highlighted in green (0.3 nM PCB126), red (1.2 nM PCB126) and blue (both concentrations). (please refer to the color version of this figure online.).
Paper: Early Life Exposure to Low Levels of AHR Agonist PCB126 (3,3′,4,4′,5-Pentachlorobiphenyl) Reprograms Gene Expression in Adult Brain. Neelakanteswar Aluru, et al. Toxicol Sci. 2017 Dec;160(2):386-397. PMC5837202, F3
Pathway figure: Effect of PCB126 exposure on the calcium signaling pathway
